WDR69: innate immunity interactions
Curated in InnateDB. Organism: Homo sapiens.

Phosphorylation of WDR69 by SRPK1 (phosphorylation reaction; SRPK1 as enzyme, WDR69 as enzyme target). protein kinase assay, PMID 23602568